MNXR153419: RXN0-382.c

Reaction: H(+) (MNXM1) + ADP (MNXM40333) + 1-deoxy-D-xylulose 5-phosphate (MNXM622) = ATP (MNXM3) + 1-deoxy-D-xylulose (MNXM732962)
Mass and charge balanced.
Compounds:
- H(+) (MNXM1; mnx:PROTON), H, charge 1, SMILES [H+]
- ADP (MNXM40333; chebi:456216), C10H12N5O10P2, charge -3, SMILES NC1=NC=NC2=C1N=CN2[C@@H]1O[C@H](COP(=O)([O-])OP(=O)([O-])[O-])[C@@H](O)[C@H]1O
- 1-deoxy-D-xylulose 5-phosphate (MNXM622; chebi:57792), C5H9O7P, charge -2, SMILES CC(=O)[C@@H](O)[C@H](O)COP(=O)([O-])[O-]
- ATP (MNXM3; chebi:30616), C10H12N5O13P3, charge -4, SMILES NC1=NC=NC2=C1N=CN2[C@@H]1O[C@H](COP(=O)([O-])OP(=O)([O-])OP(=O)([O-])[O-])[C@@H](O)[C@H]1O
- 1-deoxy-D-xylulose (MNXM732962; chebi:28354), C5H10O4, charge 0, SMILES CC(=O)[C@@H](O)[C@H](O)CO
EC numbers: 2.7.1; 2.7.1.-

The same reaction in each source database:
- MetaCyc RXN0-382: 1-deoxy-D-xylulose + ATP => H+ + 1-deoxy-D-xylulose 5-phosphate + ADP
- Rhea 27990: 1-deoxy-D-xylulose + ATP = 1-deoxy-D-xylulose 5-phosphate + ADP + H(+)
- ModelSEED rxn08380 (RXN0-382.c; 1-Deoxy-D-xylulose kinase): ATP + 1-Deoxy-D-xylulose = ADP + H+ + 1-deoxy-D-xylulose5-phosphate
